(11S,16S)-ent-kauran-11,16-epoxy-19-oate (cpd47401) in ModelSEED biochemistry

formula C20H29O3, charge -1, mass 317.447; SMILES CC12C[C@@]34CC[C@H]5[C@@](C)(CCC[C@@]5(C)C(=O)[O-])[C@@H]3CC(O1)[C@@H]2C4; InChIKey FYZDWEUJFJGATF-ZRDBCAJISA-M

Synonyms: (11S,16S)-ent-kauran-11,16-epoxy-19-oic acid

MetaCyc CPD-23582

Formed in:
- O2 + 2 H+ + 2 Reduced-ferredoxins + (16R)-hydroxy-ent-kauran-19-oate <=> 2 H2O + 2 Oxidized-ferredoxins + (11S,16S)-ent-kauran-11,16-epoxy-19-oate (rxn59537)
Consumed in:
- O2 + 2-Oxoglutarate + (11S,16S)-ent-kauran-11,16-epoxy-19-oate => CO2 + Succinate + (7S,11S,16S)-7-hydroxy-ent-kauran-11,16-epoxy-19-oate (rxn59701)